# aminopeptidase Y
KEGG ortholog K01264
Symbol: APE3
EC: 3.4.11.15

Functional classification:
- KEGG Orthology (KO) > Brite Hierarchies > Protein families: metabolism > Peptidases and inhibitors
- Enzymes > 3. Hydrolases > 3.4  Acting on peptide bonds (peptidases) > 3.4.11  Aminopeptidases > 3.4.11.15  aminopeptidase Y
- Peptidases and inhibitors > Metallo peptidases > Family M28: aminopeptidase Y family

Genes in model organisms:
- Saccharomyces cerevisiae (budding yeast): APE3

Cross-references:
- COG: COG2234

References:
- Yasuhara T et al. Aminopeptidase Y, a new aminopeptidase from Saccharomyces cerevisiae. Purification, properties, localization, and processing by protease B. J Biol Chem 269:13644-50 (1994) PMID:8175799
- Nishizawa M et al. Molecular cloning of the aminopeptidase Y gene of Saccharomyces cerevisiae. Sequence analysis and gene disruption of a new aminopeptidase. J Biol Chem 269:13651-5 (1994) PMID:8175800
